Left side:
- pheophorbide a [pheophorbide a(2−)]: CHEBI:58687; formula C35H34N4O5, charge -2; SMILES C=Cc1c(C)c2cc3nc(c4c5[nH]c(cc6nc(cc1[nH]2)C(C)=C6CC)c(C)c5C(=O)[C-]4C(=O)OC)[C@@H](CCC(=O)[O-])[C@@H]3C
- H2O [water]: CHEBI:15377; formula H2O, charge 0; SMILES O
Right side:
- C-13(2)-carboxypyropheophorbide a [132-carboxypyropheophorbide a(2−)]: CHEBI:58743; formula C34H32N4O5, charge -2; SMILES C=Cc1c(C)c2cc3nc(c4c5[nH]c(cc6nc(cc1[nH]2)C(C)=C6CC)c(C)c5C(=O)[C@@H]4C(=O)[O-])[C@@H](CCC(=O)[O-])[C@@H]3C
- methanol: CHEBI:17790; formula CH4O, charge 0; SMILES CO
Reaction SMILES (left to right): C=CC1=C(C)/C2=C/C3=N/C(=C4\C5=C(C(=O)[C-]4C(=O)OC)/C(C)=C(/C=C4\N=C(/C=C/1N2)C(C)=C4CC)N5)[C@@H](CCC(=O)[O-])[C@@H]3C.[H]O[H]>>C=CC1=C(C)/C2=C/C3=N/C(=C4\C5=C(C(=O)[C@@H]4C(=O)[O-])/C(C)=C(/C=C4\N=C(/C=C/1N2)C(C)=C4CC)N5)[C@@H](CCC(=O)[O-])[C@@H]3C.CO
Status: approved, chemically balanced.

Literature: PMID:16228561

These participants make up RHEA:24776: pheophorbide a + H2O = C-13(2)-carboxypyropheophorbide a + methanol
Cross-references: MetaCyc RXN-13938; KEGG R08975
Comment: RHEA:24776 part of RHEA:32483
